# DNMT3B
Type: protein
Organism: Homo sapiens
Identifier: Q9UBC3
Protein name: DNA (cytosine-5)-methyltransferase 3B

Targets:
1. DNMT3B is a component of DNMT1/DNMT3B (complex). PMID 12145218
2. DNMT3B increases the expression of BAG1 by transcriptional regulation (indirect). PMID 18413740
3. DNMT3B increases the expression of BAG3 by transcriptional regulation (indirect). PMID 18413740
4. DNMT3B increases the expression of BAG4 by transcriptional regulation (indirect). PMID 18413740
5. DNMT3B represses the expression of DPP6 by transcriptional regulation. PMID 23409053
6. DNMT3B represses the expression of GSTM2 by transcriptional regulation (indirect). PMID 21246532
7. DNMT3B represses the expression of HOXB13 by transcriptional regulation (indirect). PMID 22808286
8. DNMT3B represses the expression of IL32 by transcriptional regulation (indirect). PMID 20889550